Regulon: YdfL regulon
Species: Bacillus licheniformis DSM 13
Database: RegPrecise 3
Biological process: Multidrug resistance
Regulator family: MerR
Regulator locus tag: BLi02816
Regulog: YdfL - Bacillales
Regulator type: Transcription factor
Regulation mode: activator
Size: 1 genes in 1 operons
Method: comparative genomics reconstruction; positions are relative to the first gene's start codon

Regulated operons:
- BLi02817. Site: GACCTTCAAGTAACTTGAAGGTT at -58 (score 6.2). Genes: BLi02817: Na+ driven multidrug efflux pump.
